Reaction: Isoniazid + 2-Oxoglutarate <=> Isoniazid alpha-ketoglutaric acid + H2O
KEGG reaction R08254

Equation
Isoniazid + 2-Oxoglutarate <=> Isoniazid alpha-ketoglutaric acid + H2O

Compounds
- H2O (C00001, H2O)
- 2-Oxoglutarate (C00026, C5H6O5)
- Isoniazid (C07054, C6H7N3O)
- Isoniazid alpha-ketoglutaric acid (C16625, C11H11N3O5)

Substrate-product pairs
- 2-Oxoglutarate / Isoniazid alpha-ketoglutaric acid (RC02150)
- Isoniazid / Isoniazid alpha-ketoglutaric acid (RC02231)

Pathways
- Drug metabolism - other enzymes (map00983)

Comment
- unclear reaction
